Reactions and enzymes of one metabolic pathway
- senecionine N-oxygenase (EC 1.14.13.101): senecionine + NADPH + H+ + O2 = senecionine N-oxide + NADP+ + H2O
   note: natural substrates
   ids: KEGG R07373; MetaCyc 1.14.13.101-RXN; BRENDA BR48483
Gene names in square brackets are Swiss-Prot proteins with that EC number.

Pathway: senecionine N-oxide biosynthesis (MetaCyc pathway; reactions matched in BKMS-react)